Candidate Homo sapiens genes, from OCR of the figure and alias matching: FOXA1, SP1, ERG, PTPRO, NLRP3, TAM, NDUFA13, XIAP, CASP3, CYP1A2, CYP3A4, SOCS3, COMT, MTOR, CASP1, CAT, GSN

Caption: Anti-hepatocellular carcinoma effect and mechanism of the estrogen signaling pathway. Estrogen plays an antagonistic role against liver cancer through genomic pathways (A), rapid transduction pathways (B) and other pathways (C) (tumor microenvironment, non-coding RNA and metabolites), inhibiting the proliferation, invasion and migration of liver cancer tissues or cells.
Paper: Anti-Hepatocellular Carcinoma Effect and Molecular Mechanism of the Estrogen Signaling Pathway. Yusheng Guo, et al. Front Oncol. 2021;11:763539. PMC8789654, F4
Pathway figure: Anti-Hepatocellular Carcinoma Effect and Molecular Mechanism of the Estrogen Signaling Pathway
